Reaction: malonyl-CoA (MNXM1106093) + H(+) (MNXM1) + O-(S-hexadecanoylpantetheine-4'-phosphoryl)-L-serine residue (MNXM728537) = CO2 (MNXM13) + O-(S-3-oxooctadecanoylpantetheine-4'-phosphoryl)-L-serine residue (MNXM725967) + CoA (MNXM727276)
Mass and charge balanced.
Compounds:
- malonyl-CoA (MNXM1106093; chebi:57384), C24H33N7O19P3S, charge -5, SMILES CC(C)(COP(=O)([O-])OP(=O)([O-])OC[C@H]1O[C@@H](N2C=NC3=C2N=CN=C3N)[C@H](O)[C@@H]1OP(=O)([O-])[O-])[C@@H](O)C(=O)NCCC(=O)NCCSC(=O)CC(=O)[O-]
- H(+) (MNXM1; mnx:PROTON), H, charge 1, SMILES [H+]
- O-(S-hexadecanoylpantetheine-4'-phosphoryl)-L-serine residue (MNXM728537; chebi:78483), C30H55N3O9PS*2, charge -1, SMILES [*]N[C@@H](COP(=O)([O-])OCC(C)(C)[C@@H](O)C(=O)NCCC(=O)NCCSC(=O)CCCCCCCCCCCCCCC)C([*])=O
- CO2 (MNXM13; chebi:16526), CO2, charge 0, SMILES O=C=O
- O-(S-3-oxooctadecanoylpantetheine-4'-phosphoryl)-L-serine residue (MNXM725967; chebi:78487), C32H57N3O10PS*2, charge -1, SMILES [*]N[C@@H](COP(=O)([O-])OCC(C)(C)[C@@H](O)C(=O)NCCC(=O)NCCSC(=O)CC(=O)CCCCCCCCCCCCCCC)C([*])=O
- CoA (MNXM727276; chebi:57287), C21H32N7O16P3S, charge -4, SMILES CC(C)(COP(=O)([O-])OP(=O)([O-])OC[C@H]1O[C@@H](N2C=NC3=C2N=CN=C3N)[C@H](O)[C@@H]1OP(=O)([O-])[O-])[C@@H](O)C(=O)NCCC(=O)NCCS

The same reaction in each source database:
- MetaCyc: a palmitoyl-[acp domain within a fatty acid synthase] + malonyl-CoA + H+ => a 3-oxooctadecanoyl-[acp domain within a fatty acid synthase] + CO2 + coenzyme A

Names: fatty-acyl-CoA synthase system
EC numbers: 2.3.1.86 (fatty-acyl-CoA synthase system)
Source identifiers: MetaCyc RXN3O-1803
MetaNetX MNXR192225
